MNXR204872: reaction in the MetaNetX namespace

Reaction: D-glucopyranose 1-phosphate (MNXM1364212) + (2R)-3-phospho-glyceroyl phosphate (MNXM1364464) = Alpha-D-Glucose 1,6-bisphosphate (MNXM1560541) + (2R)-3-phosphoglycerate (MNXM727604)
Mass and charge balanced.
Compounds:
- D-glucopyranose 1-phosphate (MNXM1364212; chebi:57629), C6H11O9P, charge -2, SMILES O=P([O-])([O-])OC1O[C@H](CO)[C@@H](O)[C@H](O)[C@H]1O
- (2R)-3-phospho-glyceroyl phosphate (MNXM1364464; chebi:57604), C3H4O10P2, charge -4, SMILES O=C(OP(=O)([O-])[O-])[C@H](O)COP(=O)([O-])[O-]
- Alpha-D-Glucose 1,6-bisphosphate (MNXM1560541; vmhM:M01966), C6H11O12P2, charge -3, SMILES O=P([O-])([O-])OC[C@@H]1O[C@@H](OP(=O)([O-])O)[C@@H](O)[C@H](O)[C@H]1O
- (2R)-3-phosphoglycerate (MNXM727604; chebi:58272), C3H4O7P, charge -3, SMILES O=C([O-])[C@H](O)COP(=O)([O-])[O-]

The same reaction in each source database:
- VMH G16BPS: 3-Phospho-D-glyceroyl phosphate + D-Glucose 1-phosphate => 3-Phospho-D-glycerate + Alpha-D-Glucose 1,6-bisphosphate
- VMH G16BPSi: 3-Phospho-D-glyceroyl phosphate + D-Glucose 1-phosphate => 3-Phospho-D-glycerate + Alpha-D-Glucose 1,6-bisphosphate
- VMH HMR_8585: D-Glucose 1-phosphate + 3-Phospho-D-glyceroyl phosphate => 3-Phospho-D-glycerate + Alpha-D-Glucose 1,6-bisphosphate
